Pathway figure: Under the action of BMP2 and inflammatory mediators such as tumor necrosis factor, the expression of transcription factors Runx2 and osterix can be activated via the BMP/Smad pathway
Paper: Research Progress on the Relationship between Coronary Artery Calcification and Chronic Renal Failure. Jun Lai, et al. Chin Med J (Engl). 2018 Mar 5;131(5):608-614. PMC5850680, F1
Automatic matches of the figure's words to Homo sapiens gene names (unchecked): CRP, BMP2, TNF, LRP3, RUNX2, MSX2, LRP6
Automatic matches of the figure's words to Mus musculus gene names (unchecked): Crp, Bmp2, Tnf, alp, Lrp3, Runx2, Msx2, Lrp6

Caption: Under the action of BMP2 and inflammatory mediators such as tumor necrosis factor, the expression of transcription factors Runx2 and osterix can be activated via the BMP/Smad pathway. Moreover, BMP can induce Wnt signaling pathway to activate the relevant transcription factors. It can increase the activity of NADPH oxidase during the oxidative stress and upregulate H2O2, leading to the endoplasmic reticulum stress response, increased XBP-1 expression; the latter induces Runx2 activation. NADPH oxidase, H2O2 can directly promote Runx2 activation.
